Curated chemical-gene interactions, Comparative Toxicogenomics Database
Organism: Rattus norvegicus

The compound results in increased secretion of protein:
- Mb, Tnni2 (PMID 19628585)

Compound: 2-((3-((2-(4-chlorophenyl)-5-methyloxazol-4-yl)methoxy)benzyl)(methoxycarbonyl)amino)acetic acid (MeSH C549240)
